MNXR184097: poly(A)-specific ribonuclease

Reaction: a mRNA with poly(A) tail + H2O = mRNA + AMP
Not balanced or not checked.
Compounds:
- a mRNA with poly(A) tail (MNXM12291; metacycM:mRNAs-With-PolyA-Tails)
- H2O (WATER; mnx:WATER), H2O, charge 0, SMILES [H]O[H]
- mRNA (MNXM61508; chebi:33699)
- AMP (MNXM728294; chebi:456215), C10H12N5O7P, charge -2, SMILES NC1=NC=NC2=C1N=CN2[C@@H]1O[C@H](COP(=O)([O-])[O-])[C@@H](O)[C@H]1O
EC numbers: 3.1.13.4 (poly(A)-specific ribonuclease)

The same reaction in each source database:
- ModelSEED rxn41521: H2O + mRNAs-With-PolyA-Tails = AMP + mRNAs
